IMMUNOSUPPRESSIVE STRATEGIES THAT ARE MEDIATED BY TUMOR CELLS
IMMUNOSUPPRESSIVE STRATEGIES THAT ARE MEDIATED BY TUMOR CELLS. Gabriel A. Rabinovich, et al. Annu Rev Immunol. ;25:267-296. PMC2895922, F3

DCs are differentiated in bone marrow from hematopoietic progenitor cells (HPC) alongside two major pathways. One is a myeloid-cell pathway that include common myeloid precursors (CMP) and immature myeloid cells (MDSC). The latter cells represent the population of immediate precursors of myeloid cells (granulocytes, macrophages, and DCs). In the periphery MDSC differentiate into immature DCs (iDC), which after encounter of different stimuli become activated or mature DCs (mDCs). The other pathway of DC differentiation includes common lymphoid precursors (CLP) and precursors of plasmacytoid DCs (ppDCs). These cells in the periphery become plasmacytoid DCs (pDC). Through a number of tumor-derived factors, tumors alter DC differentiation that results in increased production of pDC, accumulation of iDC, and immunosuppressive regulatory DCs and myeloid-derived suppressor cells (MDSC). All these populations of cells are able to suppress antigen-specific immune response in cancer via different mechanisms.
